UNC5C
Organism: Homo sapiens
Protein name: Netrin receptor UNC5C

Ligands in cell-cell communication lists:
1. NTN1 (Netrin-1): listed by Baccin 2019 (via LIANA), CellChatDB v2, CellPhoneDB v5, CellTalkDB, Cellinker (via LIANA), ConnectomeDB2025, EMBRACE (via LIANA), HPMR (via LIANA), ICELLNET v2, LIANA consensus, LRdb, NicheNet v1, NicheNet v2, OmniPath ligrecextra, Ramilowski 2015, Raredon 2019, connectomeDB2020, iTALK; Netrin signalling; cell-cell contact; Signaling by Netrin; ligand-receptor; secreted ligand; literature supported; stimulation; Laminins; PMID 22685302, 12810718, 10399920
2. FLRT1 (Leucine-rich repeat transmembrane protein FLRT1): listed by CellChatDB v2, ConnectomeDB2025, NicheNet v2; UNC5 signalling; cell-cell contact; inferred from the human pair; PMID 27091502, 26633812
3. FLRT2 (Leucine-rich repeat transmembrane protein FLRT2): listed by CellChatDB v2, ConnectomeDB2025, NicheNet v2; UNC5 signalling; cell-cell contact; inferred from the human pair; PMID 27091502, 26633812
4. FLRT3 (Leucine-rich repeat transmembrane protein FLRT3): listed by CellChatDB v2, ConnectomeDB2025, NicheNet v2; UNC5 signalling; cell-cell contact; inferred from the human pair; PMID 27091502, 26633812
5. GPC3 (Glypican-3): listed by Cellinker (via LIANA), LIANA consensus, NicheNet v2
6. NTN3 (Netrin-3): listed by ConnectomeDB2025, NicheNet v1; inferred from the human pair; predicted; PMID 10366627
7. CD99 (CD99 antigen): listed by NicheNet v1; predicted
8. DSCAM (Cell adhesion molecule DSCAM): listed by ConnectomeDB2025; PMID 22685302
9. DSG2 (Desmoglein-2): listed by NicheNet v1; predicted
10. EFNB1 (Ephrin-B1): listed by NicheNet v1; predicted
11. EFNB2 (Ephrin-B2): listed by NicheNet v1; predicted
12. JAG2 (Protein jagged-2): listed by NicheNet v1; predicted